TMEM262 (Homo sapiens): relations recorded in Comparative Toxicogenomics Database
Gene-to-gene relations here were derived automatically, often by joining two papers through a shared chemical. They need not mean that one gene acts on the other.

TMEM262 has its state changed by AQP7 [PMID 11972053, 32406909]; AQP9 [PMID 11972053, 19341753, 32406909]; AS3MT [PMID 28537708, 32406909]; CTSL [PMID 23968587, 32406909]; GSTO1 [PMID 16930657, 32406909]; PNP [PMID 12928150, 19248796, 32406909]; SLCO1B1 [PMID 16479312, 32406909].
TMEM262 is affected by arsenite(3-) [PMID 32406909]; cisplatin [PMID 27392435]; methylisothiazolinone [PMID 31629900]; silicon dioxide [PMID 34973136]; sodium arsenite [PMID 34032870].
TMEM262 is in a complex with G3BP1.